Biosynthetic pathway of ω3 and ω6 polyunsaturated fatty acids (PUFAs)
FADS genetic variants and ω-6 polyunsaturated fatty acid metabolism in a homogeneous island population. Rasika A. Mathias, et al. J Lipid Res. 2010 Sep;51(9):2766-2774. PMC2918459, F1

Biosynthetic pathway of ω3 and ω6 polyunsaturated fatty acids (PUFAs). Fatty acids are obtained from the diet or by de novo FA synthesis (upper left), which builds saturated fatty acids (SFA) by 2-carbon unit increments to the 18-carbon stearic acid (C18:0; i.e., 18 carbons with no double bonds) and takes place in all organisms. Stearoyl coenzyme A desaturase 1(SCD1) initiates fatty acid desaturation and generates the precursors of the ω-7 and ω-9 series fatty acids (upper left). The lack of Δ-12 and Δ-15 desaturase (dashed box) in animals renders linoleic acid (LA) and α-linolenic acid (ALA) essential fatty acids (**) and thus must be obtained from the diet, generally from plant-derived sources. The synthesis of ω-9 (derived from oleic acid, 18:1ω9; series not shown), ω-6 (from LA, 18:2ω6) and ω-3 (from ALA, 18:3ω) PUFAs proceeds in parallel, with the activity of Δ-6 desaturase (FADS2) thought to be the rate-limiting step in PUFA synthesis. In animals and organisms at the base of the food chain, LC-PUFAs are synthesized by alternating actions of elongases (red arrows) and desaturases (blue arrows). In mammals, a variety of enzymes (green arrows) generate numerous bioactive derivatives from ω-6 (DHGLA and AA) and ω-3 (EPA, DHA) PUFAs that have numerous targets and functions throughout the body. With the exception of the series-1 prostaglandins (PG), thromboxanes (TX), and leukotrienes (LT) derived from DHGLA, the ω6-derived lipid mediators (series-2 and -4) tend to have proinflammatory actions. Like the series-1 lipid mediators, the series-3 and -5 metabolites of ω3 PUFAs generally exhibit less inflammatory to anti-inflammatory properties. AA, arachidonic acid; DHGLA, dihomo-gamma-linolenic acid; EPA, eicosapentanoic acid; FADS, fatty acid desaturase.

Text mining of the figure suggests these Homo sapiens genes: FAS, FADS2, MT-CO1, MT-CO2, FADS1, ELOVL2
